# CCKAR
Organism: Homo sapiens
Identifier: P32238
Protein name: Cholecystokinin receptor type A

Regulation collected from pathway and interaction resources:
1. CCK (Cholecystokinin) activates CCKAR [CellChatDB, CellPhoneDB, CellTalkDB, EMBRACE, Fantom5, Guide2Pharma, HINT, HPMR, HPRD, KEGG, Ramilowski2015, SIGNOR, STRING, Wang, connectomeDB2020, iTALK, scConnect; PMID 10368033, 10400673, 10595537, 11300760, 9006937, 9603948, 34086670, 35672283]
2. Signalling regulators without a cited paper, each acts on CCKAR: GAST [CellPhoneDB]
3. Binding partners, no direction known: PPP1R9B [HPRD, SPIKE; PMID 17464283]

Intercellular roles and location: cell surface, extracellular, intracellular, plasma membrane, plasma membrane transmembrane, receptor, transmembrane
SIGNOR pathways: GPCR_CRC